L-Tyrosine_biomass (cpd29816) in ModelSEED biochemistry

Formed in:
- L-Tyrosyl-tRNA(Tyr) <=> tRNA(Tyr) + L-Tyrosine_biomass (rxn31130)
- L-Tyrosine <=> L-Tyrosine_biomass (rxn34291)